etheroleic acid synthase
Rhea reaction RHEA:79275

Enzyme classification: EC 4.2.1.183, etheroleic acid synthase
Equation: (13S)-hydroperoxy-(9Z,11E)-octadecadienoate = etheroleate + H2O
Left side:
- (13S)-hydroperoxy-(9Z,11E)-octadecadienoate [13(S)-HPODE(1−)]: CHEBI:57466; formula C18H31O4, charge -1; SMILES CCCCC[C@@H](/C=C/C=C\CCCCCCCC(=O)[O-])OO
Right side:
- etheroleate: CHEBI:229759; formula C18H29O3, charge -1; SMILES CCCC/C=C/O/C=C/C=C\CCCCCCCC(=O)[O-]
- H2O [water]: CHEBI:15377; formula H2O, charge 0; SMILES O
Reaction SMILES (left to right): CCCCC[C@@H](/C=C/C=C\CCCCCCCC(=O)[O-])OO>>CCCC/C=C/O/C=C/C=C\CCCCCCCC(=O)[O-].[H]O[H]
Status: approved, chemically balanced.
Cross-references: MetaCyc RXN-8504

Enzymes curated in Swiss-Prot (3 proteins, 2 organisms):
- Allium sativum (Garlic): CYP74, Divinyl ether synthase CYP74 (Q2WE96; physiological direction left-to-right; experimental; PMID:18326559, PMID:7672118, PMID:8690066, PMID:9128734)
- Selaginella moellendorffii (Gemmiferous spikemoss) (Kungiselaginella moellendorffii): CYP74M3, Divinyl ether synthase CYP74M3 (D8QZ31; physiological direction left-to-right; experimental; PMID:26776054); CYP74M1, Divinyl ether synthase CYP74M1 (D8S724; physiological direction left-to-right; experimental; PMID:26776054)

Literature: PMID:7672118, PMID:8690066, PMID:26776054, PMID:18326559
